Causal activity model. Organism: Mus musculus.

1. activity of Kcnj8 [PMID 31821173]
   is causally upstream of or within regulation of blood pressure [PMID 31821173]
2. activity of Abcc9 [PMID 31821173]
   is causally upstream of or within regulation of blood pressure [PMID 31821173]
3. activity of Abcc9 [PMID 31821173]
   is causally upstream of or within response to xenobiotic stimulus [PMID 31821173]
4. activity of Abcc9 [PMID 31821173]
   is causally upstream of or within heart morphogenesis [PMID 31821173]
5. activity of Abcc9 [PMID 31821173]
   is causally upstream of or within coronary vasculature development [PMID 31821173]
6. activity of Kcnj8 [PMID 31821173]
   is causally upstream of or within heart morphogenesis [PMID 31821173]
7. activity of Kcnj8 [PMID 31821173]
   is causally upstream of or within coronary vasculature development [PMID 31821173]
8. activity of Kcnj8 [PMID 31821173]
   is causally upstream of or within response to xenobiotic stimulus [PMID 31821173]
9. inward rectifier potassium channel activity, enabled by inward rectifying potassium channel (made of Abcc9, Kcnj8) [PMID 31821173]

Gene products: Abcc9, Kcnj8

Model: Kcnj8 mouse PMID:31821173